# hcaEFCBD

Organism: Escherichia coli K-12 MG1655
Source: RegulonDB 14.5
Location: 2669032-2673249, forward strand
Promoter sequences: the transcription start is the capital letter

Genes in order:
1. hcaE (b2538): putative 3-phenylpropionate/cinnamate dioxygenase subunit α
2. hcaF (b2539): putative 3-phenylpropionate/cinnamate dioxygenase subunit β
3. hcaC (b2540): putative 3-phenylpropionate/cinnamate dioxygenase ferredoxin subunit
4. hcaB (b2541): 2,3-dihydroxy-2,3-dihydrophenylpropionate dehydrogenase
5. hcaD (b2542): putative 3-phenylpropionate/cinnamate dioxygenase ferredoxin reductase subunit

Transcription units:
- hcaE, hcaF, hcaC, hcaB, hcaD, from promoter hcaEp, start -50 from hcaE, sequence cgtctcagctggtagaaattaactatttcacatattagcaaccaaccagcaacatccttaTggcacaaaaatagaaggtca; activated by HcaR-3-phenylpropanoate. Weak evidence, PMID 15808934.
